Pathway figure: Predicted regulatory networks affected by sinomenine treatment via Ingenuity®Pathway Analysis
Paper: Serum proteomic analysis of the anti-arthritic effects of sinomenine on rats with collagen-induced arthritis. Xin Qian, et al. Mol Med Rep. 2018 Jul;18(1):49-58. PMC6059692, F4
Automatic matches of the figure's words to Homo sapiens gene names (unchecked): AHR, TGFB1, CST5, FGFR2, FMO3, COL12A1, RBL1, RICTOR, DDX21, DOCK9, MIA3, NUP155, ABCF1, AASS, SSRP1

Caption: Predicted regulatory networks affected by sinomenine treatment via Ingenuity®Pathway Analysis. The predicted upstream regulators were TGF-β1, AHR and CST5, and the target molecules of these upstream regulators were also shown. The solid lines represented a direct interaction between two proteins, whereas the dotted lines represent an indirect association. The length of the lines reflects the strength of reported evidence supporting the node-to-node relationship. AHR, aryl hydrocarbon receptor; CST5, cystatin D; TGF-β1, transforming growth factor β1.
